# Oxendolone (JAN/USAN/INN)
KEGG drug D01329
Also called: Prostetin (TN)

Properties
  Formula: C20H30O2
  Exact mass: 302.2246
  Mol weight: 302.45

Efficacy
  Antidysuria, Androgen receptor antagonist

Targets
  NR3C4 (AR)

Class
  Antineoplastic
  DG01591  Androgen receptor antagonist
  DG01623  Steroid-type antiandrogen

Classification
  Drug groups > Antineoplastic > DG01591  Androgen receptor antagonist > DG01623  Steroid-type antiandrogen
  Target-based classification of drugs > Nuclear receptors > Estrogen like receptors > 3-Ketosteroid receptor > NR3C4 (AR)

Comment
  Anti-androgen (benign prostatic hypertrophy)

Cross-references
  CAS: 33765-68-3
  PubChem: 7848392
  LigandBox: D01329
  NIKKAJI: J3.493B
